4-diphosphocytidyl-2-C-methylerythritol kinase (4-diphosphocytidyl-2-C-methyl-D-erythritol kinase, ispE, UniProt P62615)

Organism: Escherichia coli K-12
Cofactors: Magnesium
EC: 2.7.1.148
Copies in the complex: 2

Reactions catalysed
4-(cytidine 5'-diphospho)-2-C-methyl-D-erythritol + Adenosine triphosphate => Adenosine diphosphate + Hydrogen Ion + 2-phospho-4-(cytidine 5'-diphospho)-2-C-methyl-D-erythritol

Transport
4-(Cytidine 5'-diphospho)-2-C-methyl-D-erythritol  [Chloroplast] <=> 2-Phospho-4-(cytidine 5'-diphospho)-2-C-methyl-D-erythritol [Cytoplasm]; enzyme in Cytoplasm

Function
Involved in ATP binding. Catalyzes the phosphorylation of the position 2 hydroxy group of 4-diphosphocytidyl-2C-methyl-D-erythritol. Phosphorylates isopentenyl phosphate at low rates. Also acts on isopentenol, and, much less efficiently, dimethylallyl alcohol. Dimethylallyl monophosphate does not serve as a substrate.